Reaction: L-Lysine <=> L-Pipecolate
KEGG reaction R00459

## Equation
L-Lysine <=> L-Pipecolate

## Compounds
- L-Lysine (C00047, C6H14N2O2)
- L-Pipecolate (C00408, C6H11NO2)

## Substrate-product pairs
- L-Lysine / L-Pipecolate (RC00301)

## Comment
- four-step reaction (see R00715+R02313+R02317+R08414)
